Automatic matches of the figure's words to Homo sapiens gene names (unchecked): WNT1, WNT5A, WNT6, WNT7A, WNT8A, WNT8B, WNT10B, WNT2B, WNT16, WNT2, WNT3, WNT7B, WNT11, WNT9A, WNT9B, WNT4, WNT10A, WNT5B, WNT3A, TNFRSF11B

Caption: The endosteal bone surface is the principal component of the hematopoietic niche, and plays an influential role in hematopoietic stem cell (HSC) differentiation and interaction with osteoblasts, osteoclasts, and mesenchymal stem cells (MSCs). Osteoblasts and MSCs are closely coupled to HSC proliferation. Knockout of MSC severely impairs the maintenance of HSC progenitors and their ability to home to the bone marrow, further highlighting the critical role that MSCs play in HSC differentiation. Activation of the canonical Wnt pathway, targeted by most cancer treatment regimens, play a critical role in MSC differentiation. Hormones and transcription factors such as Pref 1, growth hormone, leptin, and peroxisomal proliferator-activated receptor γ (PPAR- γ) can influence MSC differentiation into either osteoblasts or adipocytes. Osteoclasts are multinucleated giant cells that arise from hematopoietic cells and are predominantly responsible for bone resorption. In addition to bone remodeling, osteoclasts are also involved in HSC mobilization within the bone marrow milieu through enzymatically cleaving soluable stromal-cell derived factor 1 or CXCL12. The receptor activator of NF-κB ligand (RANKL) plays a critical role in osteoclast formation, and the biological activity of RANKL is moderated by osteoprogerin (OPG), a physiological decoy receptor. Thus, a competitive balance between osteoblasts and osteoclasts is necessary for the regulation of HSC in the bone marrow milieu.
Paper: Fat-Bone Interaction Within the Bone Marrow Milieu: Impact on Hematopoiesis and Systemic Energy Metabolism. CP Hawkes, et al. Bone. ;119:57-64. PMC6139083, F1
Pathway figure: Endosteal bone surface is the principal component of the hematopoietic niche, and plays an influential role in hematopoietic stem cell (HSC) differentiation and interaction with osteoblasts, osteoclasts, and mesenchymal stem cells (MSCs)
